cob(I)yrinate a,c diamide-[corrinoid adenosyltransferase] (cpd42763) in ModelSEED biochemistry

Formed in:
- Reduced electron-transferring flavoprotein + 2 cob(II)yrinate a,c diamide-[corrinoid adenosyltransferase] <=> 3 H+ + oxidized [electron-transfer flavoprotein] + 2 cob(I)yrinate a,c diamide-[corrinoid adenosyltransferase] (rxn54163)
Consumed in:
- ATP + cob(I)yrinate a,c diamide-[corrinoid adenosyltransferase] <=> Triphosphate + Adenosyl cobyrinate diamide + apo-[corrinoid adenosyltransferase] (rxn54164)